Regulon: YhdI/YdeL regulon
Species: Bacillus licheniformis DSM 13
Database: RegPrecise 3
Biological process: Metabolite transport
Regulator family: GntR/MocR
Regulator locus tag: BLi01016
Regulog: YhdI/YdeL - Bacillales
Regulator type: Transcription factor
Size: 1 genes in 1 operons
Method: comparative genomics reconstruction; positions are relative to the first gene's start codon

Regulated operons:
Operon yhdJ
  Site: TCTGGTAT-(16)-ACTGGTCA-(8)-AGCCCAGT at -88 (score 10.3)
  yhdJ (BLi01017): Acetyltransferase (EC 2.3.1.-)
